Reaction: sn-glycerol 3-phosphate (MNXM66) + an alcohol = a sn-glycero-3-phosphodiester (MNXM730710) + H2O (WATER)
Not balanced or not checked.
Compounds:
- sn-glycerol 3-phosphate (MNXM66; chebi:57597), C3H7O6P, charge -2, SMILES O=P([O-])([O-])OC[C@H](O)CO
- an alcohol (named as in the source reaction)
- a sn-glycero-3-phosphodiester (MNXM730710; chebi:83408), C3H7O6P*, charge -1, SMILES [*]OP(=O)([O-])OC[C@H](O)CO
- H2O (WATER; mnx:WATER), H2O, charge 0, SMILES [H]O[H]

The same reaction in each source database:
- Rhea: a sn-glycero-3-phosphodiester + H2O = an alcohol + sn-glycerol 3-phosphate + H(+)

Names: glycerophosphodiester phosphodiesterase
EC numbers: 3.1.4.46 (glycerophosphodiester phosphodiesterase)
Source identifiers: Rhea 12969
MetaNetX MNXR165572
